MNXR202387: reaction in the MetaNetX namespace

Reaction: 2 reduced [adrenodoxin] + cortisol + O2 = 2 oxidized [adrenodoxin] + 18-hydroxycortisol + H2O
Not balanced or not checked.

The same reaction in each source database:
- Rhea 76019: cortisol + 2 reduced [adrenodoxin] + O2 + 2 H(+) = 18-hydroxycortisol + 2 oxidized [adrenodoxin] + H2O
